Organism: Homo sapiens
Location: Cytoplasm; Membrane; Golgi apparatus; Endoplasmic reticulum
General function: Involved in beta-tubulin binding
Specific function: Increases cell-surface expression of kappa-type opioid receptor through facilitating anterograde intracellular trafficking of the receptor
Domains: MAP1_LC3 (PF02991)

## Associated metabolites
gamma-Aminobutyric acid

## References
PMID 15489334, PMID 11230166, PMID 16431922, PMID 11414770, PMID 11374880

Protein: Gamma-aminobutyric acid receptor-associated protein-like 1 (gene GABARAPL1, UniProt Q9H0R8, HMDBP10820, locus 12p13.2); also called Early estrogen-regulated protein, GABA(A) receptor-associated protein-like 1, GEC-1, Glandular epithelial cell protein 1